An enzyme class
Reactions measured:
- ATP + L-2-Aminoadipate <-> Diphosphate + L-2-Aminoadipate adenylate
- ATP + D-2-Aminoadipate <-> Diphosphate + D-2-Aminoadipate adenylate
- ATP + S-Carboxymethyl-L-cysteine <-> Diphosphate + S-Carboxymethyl-L-cysteinyl adenylate
- ATP + Adipate <-> Diphosphate + Adipate adenylate

EC 1.2.1.95, L-2-aminoadipate reductase (SABIO-RK enzyme)
Other names: alpha-aminoadipate reductase
Class: Oxidoreductases > Acting on the aldehyde or oxo group of donors > With NAD(+) or NADP(+) as acceptor